Transport systems of one family in the Transporter Classification Database ().

Nanocompartment encapsulin of 262 aas and 2 quite hydrophobic peaks at residues 40 and 155. The nanocompartment contains the dye-decolorizing peroxidase DyP. This nanocompartment is important for the ability of Mtb to resist oxidative stress in low pH environments, including during infection of host cells and upon treatment with a clinically relevant antibiotic (Lien et al. 2021). Shell component of a type 2A encapsulin nanocompartment. It forms nanocompartments about 24 nm in diameter from 60 monomers, and probably encapsulates at least cysteine desulfurase (CyD, Acc # O32975) and allows passage of cysteine into its interior, probably involved in sulfur metabolism.
  Example: Encapsulin of Mycobacterium leprae
  Substrates: cysteine
  Protein: Rv1762c (O06797) - Encapsulin nanocompartment protein Rv1762c - Mycobacterium tuberculosis (strain ATCC 25618 / H37Rv) - Encapsulin nanocompartment

Heavy metal-binding domain-containing protein of 411 aas.
  Example: HMBD protein of Legionella longbeachae serogroup 1
  Protein: D3HQE9 - Heavy metal-binding domain-containing protein - Legionella longbeachae serogroup 1 (strain NSW150) - 7 TMS

Heavy metal-binding domain-containing protein of 376 aas and containing an internal duplication, in which the first half (residues 1 - 130) and the second half (residues 131 - 343) are similar in sequence.
  Example: HMBD protein of Singulisphaera acidiphila
  Protein: L0D8A7 - Heavy metal-binding domain-containing protein - Singulisphaera acidiphila (strain ATCC BAA-1392 / DSM 18658 / VKM B-2454 / MOB10) - 2 TMS

Name of this entry: The Bacterial/Archaeal Nanocompartment Encapsulin Shell Protein6 (BANC-SP5) Family (TC 1.S.10).